Organism: Homo sapiens

Steps in order:

(1) ZFP36 (Tristetraproline, TTP) binds AU-rich elements in 3' UTR of target mRNAs
Reaction: ZFP36 + mRNA Transcript Targeted by Tristetraproline + TNPO1 => TTP:mRNA Complex
Compartment: cytosol
Tristetraprolin (TTP) binds UUAUUUAUU motifs in the AU-rich elements of mRNAs. TTP binds Transportin-1 (Importin beta-2) which plays a role in shuttling TTP between P-bodies and stress granules.
Where:
  TTP:mRNA Complex = complex of ZFP36, mRNA Transcript Targeted by Tristetraproline, TNPO1
References, PMID: 15117938, 12705825, 19729507, 17133347, 12646273, 18367721, 12324455, 17369404, 10330172, 12639954
Follows, from another pathway: Release from the NPC and Disassembly of the mRNP
Next: step 4, step 2

(2) MK2 phosphorylates ZFP36 (Tristetraproline, TTP)
Reaction: TTP:mRNA Complex + 2 ATP => Phosphorylated TTP:mRNA Complex + 2 ADP
Compartment: cytosol
Catalyst: p-MAPKAPK2, protein serine/threonine kinase activity (EC 2.7.11.-)
TTP is phosphorylated by MK2 at serines 60 and 186.
Where:
  Phosphorylated TTP:mRNA Complex = complex of p-S60,S186-ZFP36, mRNA Transcript Targeted by Tristetraproline, TNPO1
  p-S60,S186-ZFP36: with O-phospho-L-serine at 60, O-phospho-L-serine at 186
  p-MAPKAPK2: with O-phospho-L-threonine at 222, O-phospho-L-serine at 272, O-phospho-L-threonine at 334
References, PMID: 18481987, 15944294, 15014438, 16262601, 14688255
Next: step 3

(3) p-S60,S186-ZFP36 (Tristetraproline, TTP) binds 14-3-3beta
Reaction: Phosphorylated TTP:mRNA Complex + YWHAB => Phosphorylated TTP:mRNA:14-3-3 Complex
Compartment: cytosol
Phosphorylated tristetraproline (TTP) binds 14-3-3, which inhibits the ability of TTP to destabilize RNA. Thus RNAs bound by TTP become stabilized. The binding of 14-3-3 causes TTP to be excluded from stress granules.
Where:
  Phosphorylated TTP:mRNA:14-3-3 Complex = complex of Phosphorylated TTP:mRNA Complex, YWHAB
References, PMID: 18481987, 15944294, 15014438, 14688255

(4) ZFP36 (TTP) recruits RNA degradation activities
Reaction: DCP2 + TTP:mRNA Complex + DCP1A + XRN1 + Exosome Complex => TTP:mRNA Degradation Complex
Compartment: cytosol
TTP interacts directly with exonucleases (XRN1 and the exosome) and decapping enzymes (DCP1a and DCP2) which hydrolyze the mRNA bound by TTP. TTP also recruits PARN deadenylase, however a direct interaction between TTP and PARN has not been demonstrated.
Where:
  Exosome Complex = complex of DIS3, EXOSC3, EXOSC2, EXOSC1, Exosome Ring Hexamer
  Exosome Ring Hexamer = complex of EXOSC6, EXOSC4, EXOSC7, EXOSC5, EXOSC8(1-276), EXOSC9
  TTP:mRNA Degradation Complex = complex of DCP2, TTP:mRNA Complex, DCP1A, XRN1, Exosome Complex
References, PMID: 11719186, 17133347, 12748283, 15687258

Participating genes (17): DCP1A, DCP2, DIS3, EXOSC1, EXOSC2, EXOSC3, EXOSC4, EXOSC5, EXOSC6, EXOSC7, EXOSC8, EXOSC9, MAPKAPK2, TNPO1, XRN1, YWHAB, ZFP36

Name of the pathway: Tristetraprolin (TTP, ZFP36) binds and destabilizes mRNA
Reactome R-HSA-450513; GO: regulation of mRNA stability (GO:0043488)

Parent pathway: Regulation of mRNA stability by proteins that bind AU-rich elements

Tristetraproline (TTP) binds RNAs that contain AU-rich elements and recruits enzymes that degrade RNA. TTP interacts with the exosome (3' to 5' exonuclease), XRN1 (5' to 3' exonuclease), and the decapping enzymes DCP1 and DCP2a.
The activity of TTP is regulated by phosphorylation. MK2 phosphorylates TTP, which then binds 14-3-3.The interaction with 14-3-3 prevents phosphorylated TTP from entering stress granules and stabilizes mRNA bound by phosphorylated TTP. Tristetraproline is known to bind AU-rich elements in the following mRNAs: Tumor necrosis factor alpha (TNFA), Granulocyte-macrophage colony stimulating factor (CSF2, GM-CSF), Interleukin-2 (IL-2), and Proto-oncogene C-FOS (FOS, c-fos). Mice deficient in TTP exhibit arthritis, weight loss, skin lesions, autoimmunity, and myeloid hyperplasia.
References, PMID: 12704645, 16391004, 18481987, 12440953